MNXR134164: L-amino-acid oxidase

Reaction: 2-oxobutanoate + NH4(+) + H2O2 = (2S)-2-aminobutanoate + O2 + H2O
Mass and charge balanced.
Compounds:
- 2-oxobutanoate (MNXM159; chebi:16763), C4H5O3, charge -1, SMILES CCC(=O)C(=O)[O-]
- NH4(+) (MNXM729302; chebi:28938), H4N, charge 1, SMILES [H][N+]([H])([H])[H]
- H2O2 (MNXM732620; chebi:16240), H2O2, charge 0, SMILES [H]OO[H]
- (2S)-2-aminobutanoate (MNXM17054; chebi:74359), C4H9NO2, charge 0, SMILES CC[C@H]([NH3+])C(=O)[O-]
- O2 (MNXM735438; chebi:15379), O2, charge 0, SMILES O=O
- H2O (WATER; mnx:WATER), H2O, charge 0, SMILES [H]O[H]
EC numbers: 1.4.3.2 (L-amino-acid oxidase)

The same reaction in each source database:
- SABIO-RK 9979: H2O + O2 + L-alpha-Aminobutyrate = NH3 + H2O2 + 2-Oxobutyrate
